# Stimulator of interferon genes protein (gene STING1, UniProt E7F4N7, HMDBP12693); also called STING, Transmembrane protein 173

Organism: Danio rerio
Specific function: Facilitator of innate immune signaling that acts as a sensor of cytosolic DNA from bacteria and viruses and promotes the production of type I interferon (IFN-alpha and IFN-beta) (PubMed:23091644). Innate immune response is triggered in response to non-CpG double-stranded DNA from viruses and bacteria delivered to the cytoplasm (PubMed:23091644). Acts by binding cyclic dinucleotides: recognizes and binds cyclic di-GMP (c-di-GMP), a second messenger produced by bacteria, and cyclic GMP-AMP (cGAMP), a messenger produced by CGAS in response to DNA virus in the cytosol (By similarity). Upon binding of c-di-GMP or cGAMP, STING1 oligomerizes and is able to activate both NF-kappa-B and irf3 transcription pathways to induce expression of type I interferon and exert a potent anti-viral state (PubMed:30842662). In addition to promote the production of type I interferons, plays a direct role in autophagy (PubMed:30842662). Following cGAMP-binding, STING1 buds from the endoplasmic reticulum into COPII vesicles, which then form the endoplasmic reticulum-Golgi intermediate compartment (ERGIC). The ERGIC serves as the membrane source for LC3 lipidation, leading to formation of autophagosomes that target cytosolic DNA or DNA viruses for degradation by the lysosome. The autophagy- and interferon-inducing activities can be uncoupled and autophagy induction is independent of TBK1 phosphorylation. Exhibits 2',3' phosphodiester linkage-specific ligand recognition: can bind both 2'-3' linked cGAMP and 3'-3' linked cGAMP but is preferentially activated by 2'-3' linked cGAMP (By similarity).
Domains: TMEM173 (PF15009)

## Pathways
Cytosolic DNA-sensing pathway (map04623); Herpes simplex virus 1 infection (map05168); NOD-like receptor signaling pathway (map04621); RIG-I-like receptor signaling pathway (map04622)

## Gene Ontology
Biological process: positive regulation of type I interferon production; cytoplasmic pattern recognition receptor signaling pathway in response to virus; positive regulation of macroautophagy; response to virus; activation of innate immune response; autophagosome assembly; reticulophagy; NIK/NF-kappaB signaling; regulation of autophagy; defense response to virus; innate immune response; positive regulation of defense response to virus by host
Cellular component: endoplasmic reticulum membrane; endoplasmic reticulum; autophagosome; endoplasmic reticulum-Golgi intermediate compartment membrane; autophagic vacuole membrane; perinuclear region of cytoplasm; cytoplasmic vesicle; integral to membrane
Molecular function: cyclic-GMP-AMP binding; cyclic-di-GMP binding

## References
PMID 23594743, PMID 23091644, PMID 30842662